N(6)-isobutanoyl-L-lysyl-[protein] + H2O = 2-methylpropanoate + L-lysyl-[protein]
Rhea reaction RHEA:85283

Left side:
- N(6)-isobutanoyl-L-lysyl-[protein]: GENERIC:20555; reactive part N(6)-isobutanoyl-L-lysine residue (CHEBI:234239)
- H2O [water]: CHEBI:15377; formula H2O, charge 0; SMILES O
Right side:
- 2-methylpropanoate [isobutyrate]: CHEBI:48944; formula C4H7O2, charge -1; SMILES CC(C)C(=O)[O-]
- L-lysyl-[protein]: GENERIC:9752; reactive part L-lysine residue (CHEBI:29969)
Reaction SMILES (left to right): *N[C@@H](CCCCNC(=O)C(C)C)C(*)=O.[H]O[H]>>CC(C)C(=O)[O-].*N[C@@H](CCCC[NH3+])C(*)=O
Status: approved, chemically balanced.
Specific form of: N(6)-acyl-L-lysyl-[protein] + H2O = a carboxylate + L-lysyl-[protein] (RHEA:85139)

Literature: PMID:29731425
